Wnt signaling in colorectal cancer: pathogenic role and therapeutic target
Wnt signaling in colorectal cancer: pathogenic role and therapeutic target. Hui Zhao, et al. Mol Cancer. 2022;21:144. PMC9281132, F3

Wnt signaling pathway and biochemical process

Text mining of the figure suggests these Homo sapiens genes: WNT1, WNT2, WNT2B, WNT3, WNT3A, WNT4, WNT6, WNT7A, WNT7B, WNT8A, WNT8B, WNT9A, WNT9B, WNT10A, WNT10B, WNT11, WNT16, WNT5A, WNT5B, CTNNB1, APP, SUCLA2, ITK, SLC22A3
